arylformamidase
KEGG ortholog K01432
Symbol: AFMID
EC: 3.5.1.9

Reactions catalysed:
Formylanthranilate + H2O <=> Formate + Anthranilate (R00988)
L-Formylkynurenine + H2O <=> Formate + L-Kynurenine (R01959)
5-Hydroxy-N-formylkynurenine + H2O <=> 5-Hydroxykynurenine + Formate (R04911)

Pathways:
Tryptophan metabolism (map00380)
Glyoxylate and dicarboxylate metabolism (map00630)
Metabolic pathways (map01100)
Biosynthesis of cofactors (map01240)

Modules:
Tryptophan metabolism, tryptophan => kynurenine => 2-aminomuconate (M00038)
NAD biosynthesis, tryptophan => quinolinate => NAD (M00912)

Functional classification:
Enzymes > 3. Hydrolases > 3.5  Acting on carbon-nitrogen bonds, other than peptide bonds > 3.5.1  In linear amides > 3.5.1.9  arylformamidase

Genes in model organisms:
Homo sapiens (human): AFMID
Mus musculus (house mouse): Afmid
Drosophila melanogaster (fruit fly): KFase
Caenorhabditis elegans (nematode): afmd-1
Rattus norvegicus (rat): Afmid
Danio rerio (zebrafish): afmid

Cross-references:
GO: 0004061

References:
Pabarcus MK and Casida JE. Kynurenine formamidase: determination of primary structure and modeling-based prediction of tertiary structure and catalytic triad. Biochim Biophys Acta 1596:201-11 (2002) doi:10.1016/s0167-4838(02)00232-7
